Text mining of the figure suggests these Homo sapiens genes: TGFB1, SMAD2, PTEN, NOS3

Caption: Figure shows the endothelial response to a high salt diet. Transforming growth factor β1 is increased in response to a high salt diet that triggers downstream phosphorylation of SMAD2 (see text for discussion). Activation of this pathway triggers a decrease in Phosphatase and tensin homologue deleted on chromosome 10 (PTEN) that in turn permits an increase in Akt activity and phosphorylation of the endothelial isoform of nitric oxide synthase. Endothelial nitric oxide restores endothelial function. Problems in this transduction pathway can lead to an impaired response to a high salt diet and endothelial dysfunction.
Paper: Salt, salt-sensitivity and the endothelium: a pathway to discovery of molecular mechanisms. Rajiv Agarwal. Hypertension. 2013 Nov;62(5):831-833. PMC4104414, F1
Pathway figure: Figure shows the endothelial response to a high salt diet
